MNXR187618: nitrate reductase (cytochrome)

Reaction: nitrite (MNXM107) + 2 an oxidized c-type cytochrome (MNXM230) + H2O (WATER) = 2 H(+) (MNXM1) + 2 Cytochromes-C-Reduced (MNXM537) + nitrate (MNXM732398)
Mass and charge balanced.
EC numbers: 1.9.6.1 (nitrate reductase (cytochrome))

The same reaction in each source database:
- ModelSEED rxn47760: 3 H+ + Nitrate + 2 Cytochromes-C-Reduced = H2O + Nitrite + 2 Cytochromes-C-Oxidized
